Thioredoxin-1 Is a Target to Attenuate Alzheimer-Like Pathology in Diabetic Encephalopathy by Alleviating Endoplasmic Reticulum Stress and Oxidative Stress
Thioredoxin-1 Is a Target to Attenuate Alzheimer-Like Pathology in Diabetic Encephalopathy by Alleviating Endoplasmic Reticulum Stress and Oxidative Stress. Yu Guo, et al. Front Physiol. 2021;12:651105. PMC8166324, F7

Schematic illustration of the DM-induced ERS and OS. DM induced apoptosis through activation of the signaling pathway IRE1α, TRAF2, ASK1, JNK, caspase-12, and the pathway PERK, CHOP, caspase-3. Meanwhile, the reduction of Nrf2 induced by activation of PERK and the increase of NFκB induced by activation of TRAF2 contribute to enhance oxidative stress, further lead to a increase of PDI, p-TAU and accumulation of misfolded proteins which in turn increased the activation of the receptor IRE1α and PERK.
